Organism: Bos taurus
Type: enzyme
General function: Involved in binding
Specific function: Mitochondrial solute carriers shuttle metabolites, nucleotides, and cofactors through the mitochondrial inner membrane. Specifically mediates the transport of S-adenosylmethionine (SAM) into the mitochondria (By similarity).

Associated metabolites:
L-Methionine; S-Adenosylmethionine

Protein: S-adenosylmethionine mitochondrial carrier protein (gene SLC25A26, UniProt A6QR09, BMDBP01585)